hsa-miR-299-5p
Organism: Homo sapiens
Identifier: MIMAT0002890

Regulation collected from pathway and interaction resources:
HNF4A (Hepatocyte nuclear factor 4-alpha) induces transcription of hsa-miR-299-5p [TransmiR; PMID 23775631]